Automatic matches of the figure's words to Homo sapiens gene names (unchecked): RYBP, FADD, TRAF6, CAD, TAB2, REL, VV, DPT, CYLD

Caption: Biochemical model of Imd pathway activation in D. melanogaster cells as a response to Gram-negative (G-) infection. The observed gene expression change corresponding to the experiment conditions and mutants is shown in blue (upregulation) or red (downregulation). With orange-filled or orange-bordered squares we indicate that the pinpointed gene significantly varies its expression in infected and, respectively, uninfected γCOP14a/γCOP14a males. With green-filled or green-bordered triangles we indicate the genes that significantly vary their expression in infected and, respectively, uninfected γCOPS057302/TM6B males. Unmarked components of the pathway did not show any statistically significant expression change. Created with BioRender.com (accessed on 24 February 2022).
Paper: Mutations of γCOP Gene Disturb Drosophila melanogaster Innate Immune Response to Pseudomonas aeruginosa. Mariana Carmen Chifiriuc, et al. Int J Mol Sci. 2022 Jun;23(12):6499. PMC9223523, F4
Pathway figure: Mutations of GCOP Gene Disturb Drosophila melanogaster Innate Immune Response to Pseudomonas aeruginosa
